Probenecid
Mus musculus, Comparative Toxicogenomics Database, MeSH D011339

Probenecid results in decreased activity of protein:
- Abcc1 (PMID 15804283)
- Panx1 (PMID 19023039)

Probenecid results in decreased expression of mRNA:
- Slc22a6, Slc22a8 (PMID 26788513)

Interactions in context:
- Probenecid affects the reaction [ABCC4 protein affects the uptake of Cyclic AMP analog] (PMID 28587784)
- Probenecid inhibits the reaction [potassium oxonate results in increased expression of ABCG2 protein] (PMID 22865646)
- geraniol inhibits the reaction [[Probenecid co-treated with 1-Methyl-4-phenyl-1,2,3,6-tetrahydropyridine] results in increased expression of BAX mRNA] (PMID 24768735)
- geraniol inhibits the reaction [[Probenecid co-treated with 1-Methyl-4-phenyl-1,2,3,6-tetrahydropyridine] results in increased expression of BAX protein] (PMID 24768735)
- [Probenecid co-treated with 1-Methyl-4-phenyl-1,2,3,6-tetrahydropyridine] results in increased expression of BAX mRNA (PMID 24768735)
- [Probenecid co-treated with 1-Methyl-4-phenyl-1,2,3,6-tetrahydropyridine] results in increased expression of BAX protein (PMID 24768735)
- geraniol inhibits the reaction [[Probenecid co-treated with 1-Methyl-4-phenyl-1,2,3,6-tetrahydropyridine] results in decreased expression of BCL2 mRNA] (PMID 24768735)
- geraniol inhibits the reaction [[Probenecid co-treated with 1-Methyl-4-phenyl-1,2,3,6-tetrahydropyridine] results in decreased expression of BCL2 protein] (PMID 24768735)
- [Probenecid co-treated with 1-Methyl-4-phenyl-1,2,3,6-tetrahydropyridine] results in decreased expression of BCL2 mRNA (PMID 24768735)
- [Probenecid co-treated with 1-Methyl-4-phenyl-1,2,3,6-tetrahydropyridine] results in decreased expression of BCL2 protein (PMID 24768735)
- [1-Methyl-4-phenyl-1,2,3,6-tetrahydropyridine co-treated with Probenecid] results in increased expression of CARD10 mRNA (PMID 25406165)
- 1,1-bis(3'-indolyl)-1-(4-chlorophenyl)methane inhibits the reaction [[1-Methyl-4-phenyl-1,2,3,6-tetrahydropyridine co-treated with Probenecid] results in increased expression of CASP1 mRNA] (PMID 25406165)
- [1-Methyl-4-phenyl-1,2,3,6-tetrahydropyridine co-treated with Probenecid] results in increased expression of CASP1 mRNA (PMID 25406165)
- geraniol inhibits the reaction [[Probenecid co-treated with 1-Methyl-4-phenyl-1,2,3,6-tetrahydropyridine] results in increased expression of CASP9 mRNA] (PMID 24768735)
- geraniol inhibits the reaction [[Probenecid co-treated with 1-Methyl-4-phenyl-1,2,3,6-tetrahydropyridine] results in increased expression of CASP9 protein] (PMID 24768735)
- [Probenecid co-treated with 1-Methyl-4-phenyl-1,2,3,6-tetrahydropyridine] results in increased expression of CASP9 mRNA (PMID 24768735)
- [Probenecid co-treated with 1-Methyl-4-phenyl-1,2,3,6-tetrahydropyridine] results in increased expression of CASP9 protein (PMID 24768735)
- geraniol inhibits the reaction [[Probenecid co-treated with 1-Methyl-4-phenyl-1,2,3,6-tetrahydropyridine] results in increased activity of CAT protein] (PMID 24768735)
- [Probenecid co-treated with 1-Methyl-4-phenyl-1,2,3,6-tetrahydropyridine] results in increased activity of CAT protein (PMID 24768735)
- 1,1-bis(3'-indolyl)-1-(4-chlorophenyl)methane inhibits the reaction [[1-Methyl-4-phenyl-1,2,3,6-tetrahydropyridine co-treated with Probenecid] results in increased expression of CCL2 mRNA] (PMID 25406165)
- [1-Methyl-4-phenyl-1,2,3,6-tetrahydropyridine co-treated with Probenecid] results in increased expression of CCL2 mRNA (PMID 25406165)
- geraniol inhibits the reaction [[Probenecid co-treated with 1-Methyl-4-phenyl-1,2,3,6-tetrahydropyridine] results in increased expression of COX7C mRNA] (PMID 24768735)
- [Probenecid co-treated with 1-Methyl-4-phenyl-1,2,3,6-tetrahydropyridine] results in increased expression of COX7C mRNA (PMID 24768735)
- geraniol inhibits the reaction [[Probenecid co-treated with 1-Methyl-4-phenyl-1,2,3,6-tetrahydropyridine] results in increased expression of CYC1 protein] (PMID 24768735)
- [Probenecid co-treated with 1-Methyl-4-phenyl-1,2,3,6-tetrahydropyridine] results in increased expression of CYC1 protein (PMID 24768735)
- [1-Methyl-4-phenyl-1,2,3,6-tetrahydropyridine co-treated with Probenecid] results in increased expression of FADD mRNA (PMID 25406165)
- [1-Methyl-4-phenyl-1,2,3,6-tetrahydropyridine co-treated with Probenecid] results in increased expression of FASL mRNA (PMID 25406165)
- [1-Methyl-4-phenyl-1,2,3,6-tetrahydropyridine co-treated with Probenecid] results in increased expression of GFAP protein (PMID 28807673)
- [Probenecid co-treated with 1-Methyl-4-phenyl-1,2,3,6-tetrahydropyridine] results in increased expression of GFAP protein (PMID 25064079)
- Trehalose inhibits the reaction [[Probenecid co-treated with 1-Methyl-4-phenyl-1,2,3,6-tetrahydropyridine] results in decreased expression of GFAP protein] (PMID 25064079)
- [1-Methyl-4-phenyl-1,2,3,6-tetrahydropyridine co-treated with Probenecid] results in decreased expression of GPR55 protein (PMID 28807673)
- 1,1-bis(3'-indolyl)-1-(4-chlorophenyl)methane inhibits the reaction [[1-Methyl-4-phenyl-1,2,3,6-tetrahydropyridine co-treated with Probenecid] results in increased expression of IL1A mRNA] (PMID 25406165)
- 1,1-bis(3'-indolyl)-1-(p-anisyl)methane inhibits the reaction [[1-Methyl-4-phenyl-1,2,3,6-tetrahydropyridine co-treated with Probenecid] results in increased expression of IL1A mRNA] (PMID 25406165)
- [1-Methyl-4-phenyl-1,2,3,6-tetrahydropyridine co-treated with Probenecid] results in increased expression of IL1A mRNA (PMID 25406165)
- [Probenecid binds to Dextrans] inhibits the reaction [Dextran Sulfate results in increased secretion of MPO protein] (PMID 30102254)
- 1,1-bis(3'-indolyl)-1-(4-chlorophenyl)methane inhibits the reaction [[1-Methyl-4-phenyl-1,2,3,6-tetrahydropyridine co-treated with Probenecid] affects the localization of and results in decreased expression of NR4A2 protein] (PMID 25406165)
- [1-Methyl-4-phenyl-1,2,3,6-tetrahydropyridine co-treated with Probenecid] affects the localization of and results in decreased expression of NR4A2 protein (PMID 25406165)
- [Probenecid co-treated with 1-Methyl-4-phenyl-1,2,3,6-tetrahydropyridine] results in decreased expression of OCLN protein (PMID 25064079)
- Trehalose inhibits the reaction [[Probenecid co-treated with 1-Methyl-4-phenyl-1,2,3,6-tetrahydropyridine] results in decreased expression of OCLN protein] (PMID 25064079)
- [1-Methyl-4-phenyl-1,2,3,6-tetrahydropyridine co-treated with Probenecid] results in decreased expression of SLC18A2 protein (PMID 19653878)
- Probenecid inhibits the reaction [potassium oxonate results in decreased expression of SLC22A1 mRNA] (PMID 22967667)
- Probenecid inhibits the reaction [potassium oxonate results in decreased expression of SLC22A1 protein] (PMID 22865646, 22967667)
- Probenecid inhibits the reaction [potassium oxonate results in increased expression of SLC22A12 mRNA] (PMID 22967667)
- Probenecid inhibits the reaction [potassium oxonate results in increased expression of SLC22A12 protein] (PMID 22865646, 22967667)
- Probenecid inhibits the reaction [SLC22A12 protein affects the transport of Uric Acid] (PMID 14747372)
- Probenecid inhibits the reaction [SLC22A19 protein results in increased uptake of ochratoxin A] (PMID 15068970)
- Probenecid inhibits the reaction [potassium oxonate results in decreased expression of SLC22A2 mRNA] (PMID 22967667)
- Probenecid inhibits the reaction [potassium oxonate results in decreased expression of SLC22A2 protein] (PMID 22865646, 22967667)
- Probenecid inhibits the reaction [SLC22A20 protein results in increased uptake of estrone sulfate] (PMID 16478971)
- Probenecid inhibits the reaction [potassium oxonate results in decreased expression of SLC22A4 mRNA] (PMID 22967667)
- Probenecid inhibits the reaction [potassium oxonate results in decreased expression of SLC22A4 protein] (PMID 22865646, 22967667)
- Probenecid inhibits the reaction [potassium oxonate results in decreased expression of SLC22A5 mRNA] (PMID 22967667)
- Probenecid inhibits the reaction [potassium oxonate results in decreased expression of SLC22A5 protein] (PMID 22865646, 22967667)
- Probenecid inhibits the reaction [potassium oxonate results in decreased expression of SLC22A6 mRNA] (PMID 22967667)
- Probenecid inhibits the reaction [potassium oxonate results in decreased expression of SLC22A6 protein] (PMID 22865646, 22967667)
- [Probenecid co-treated with 1-Methyl-4-phenyl-1,2,3,6-tetrahydropyridine] results in decreased expression of SLC2A1 protein (PMID 25064079)
- Trehalose inhibits the reaction [[Probenecid co-treated with 1-Methyl-4-phenyl-1,2,3,6-tetrahydropyridine] results in decreased expression of SLC2A1 protein] (PMID 25064079)
- Probenecid inhibits the reaction [potassium oxonate results in increased expression of SLC2A9 mRNA] (PMID 22967667)
- Probenecid inhibits the reaction [potassium oxonate results in increased expression of SLC2A9 protein] (PMID 22967667)
- 1,1-bis(3'-indolyl)-1-(4-chlorophenyl)methane inhibits the reaction [[1-Methyl-4-phenyl-1,2,3,6-tetrahydropyridine co-treated with Probenecid] results in decreased expression of SLC6A3 protein] (PMID 25406165)
- 1,1-bis(3'-indolyl)-1-(4-hydroxyphenyl)methane inhibits the reaction [[1-Methyl-4-phenyl-1,2,3,6-tetrahydropyridine co-treated with Probenecid] results in decreased expression of SLC6A3 protein] (PMID 25406165)
- 1,1-bis(3'-indolyl)-1-(p-anisyl)methane inhibits the reaction [[1-Methyl-4-phenyl-1,2,3,6-tetrahydropyridine co-treated with Probenecid] results in decreased expression of SLC6A3 protein] (PMID 25406165)
- [1-Methyl-4-phenyl-1,2,3,6-tetrahydropyridine co-treated with Probenecid] results in decreased expression of SLC6A3 protein (PMID 19653878, 25406165)
- [Probenecid co-treated with 1-Methyl-4-phenyl-1,2,3,6-tetrahydropyridine] results in decreased expression of SLC6A3 protein (PMID 25064079)
- Trehalose inhibits the reaction [[Probenecid co-treated with 1-Methyl-4-phenyl-1,2,3,6-tetrahydropyridine] results in decreased expression of SLC6A3 protein] (PMID 25064079)
- 1,1-bis(3'-indolyl)-1-(4-chlorophenyl)methane inhibits the reaction [[1-Methyl-4-phenyl-1,2,3,6-tetrahydropyridine co-treated with Probenecid] results in decreased expression of TH protein] (PMID 25406165)
- 1,1-bis(3'-indolyl)-1-(4-hydroxyphenyl)methane inhibits the reaction [[1-Methyl-4-phenyl-1,2,3,6-tetrahydropyridine co-treated with Probenecid] results in decreased expression of TH protein] (PMID 25406165)
- 1,1-bis(3'-indolyl)-1-(p-anisyl)methane inhibits the reaction [[1-Methyl-4-phenyl-1,2,3,6-tetrahydropyridine co-treated with Probenecid] results in decreased expression of TH protein] (PMID 25406165)
- [1-Methyl-4-phenyl-1,2,3,6-tetrahydropyridine co-treated with Probenecid] results in decreased expression of TH protein (PMID 19653878, 25406165)
- [Probenecid co-treated with 1-Methyl-4-phenyl-1,2,3,6-tetrahydropyridine] results in decreased expression of TJP1 protein (PMID 25064079)
- Trehalose inhibits the reaction [[Probenecid co-treated with 1-Methyl-4-phenyl-1,2,3,6-tetrahydropyridine] results in decreased expression of TJP1 protein] (PMID 25064079)
- 1,1-bis(3'-indolyl)-1-(4-chlorophenyl)methane inhibits the reaction [[1-Methyl-4-phenyl-1,2,3,6-tetrahydropyridine co-treated with Probenecid] results in increased expression of TLR4 mRNA] (PMID 25406165)
- [1-Methyl-4-phenyl-1,2,3,6-tetrahydropyridine co-treated with Probenecid] results in increased expression of TLR4 mRNA (PMID 25406165)
- [1-Methyl-4-phenyl-1,2,3,6-tetrahydropyridine co-treated with Probenecid] results in increased expression of TNF mRNA (PMID 25406165)
- Probenecid inhibits the reaction [potassium oxonate results in increased expression of and results in decreased secretion of UMOD protein] (PMID 22865646)

Effects on cell and tissue processes:
- Probenecid promotes the reaction [1-Methyl-4-phenyl-1,2,3,6-tetrahydropyridine results in decreased cell population proliferation], in Dopaminergic Neurons (PMID 25064079)
- [1-Methyl-4-phenyl-1,2,3,6-tetrahydropyridine co-treated with Probenecid] results in decreased cellular component maintenance, in Corpus Striatum, Presynaptic Terminals (PMID 28807673)
- Cannabidiol promotes the reaction [[1-Methyl-4-phenyl-1,2,3,6-tetrahydropyridine co-treated with Probenecid] results in decreased cellular component maintenance], in Corpus Striatum, Presynaptic Terminals (PMID 28807673)
- Probenecid inhibits the reaction [potassium oxonate results in decreased creatinine metabolic process], in Serum (PMID 22865646)
- [1-Methyl-4-phenyl-1,2,3,6-tetrahydropyridine co-treated with Probenecid] affects dopamine metabolic process, in Corpus Striatum (PMID 28807673)
- [[1-Methyl-4-phenyl-1,2,3,6-tetrahydropyridine co-treated with Probenecid] affects dopamine metabolic process] which results in decreased abundance of 3,4-Dihydroxyphenylacetic Acid, in Corpus Striatum (PMID 28807673)
- [[1-Methyl-4-phenyl-1,2,3,6-tetrahydropyridine co-treated with Probenecid] affects dopamine metabolic process] which results in decreased abundance of Dopamine, in Corpus Striatum (PMID 28807673)
- [[1-Methyl-4-phenyl-1,2,3,6-tetrahydropyridine co-treated with Probenecid] affects dopamine metabolic process] which results in decreased abundance of Homovanillic Acid, in Corpus Striatum (PMID 28807673)
- geraniol inhibits the reaction [[Probenecid co-treated with 1-Methyl-4-phenyl-1,2,3,6-tetrahydropyridine] results in decreased glutathione peroxidase activity], in Brain (PMID 24768735)
- [Probenecid co-treated with 1-Methyl-4-phenyl-1,2,3,6-tetrahydropyridine] results in decreased glutathione peroxidase activity, in Brain (PMID 24768735)
- [Probenecid binds to Dextrans] inhibits the reaction [Dextran Sulfate results in increased leukocyte chemotaxis involved in inflammatory response], in Colon, Intestinal Secretions (PMID 30102254)
- [Probenecid binds to Dextrans] inhibits the reaction [[Dextran Sulfate results in increased leukocyte chemotaxis involved in inflammatory response] which results in increased positive regulation of neutrophil chemotaxis], in Colon, Intestinal Secretions (PMID 30102254)
- 1,1-bis(3'-indolyl)-1-(4-chlorophenyl)methane inhibits the reaction [[1-Methyl-4-phenyl-1,2,3,6-tetrahydropyridine co-treated with Probenecid] results in decreased locomotory behavior] (PMID 25406165)
- 1,1-bis(3'-indolyl)-1-(p-anisyl)methane inhibits the reaction [[1-Methyl-4-phenyl-1,2,3,6-tetrahydropyridine co-treated with Probenecid] results in decreased locomotory behavior] (PMID 25406165)
- [1-Methyl-4-phenyl-1,2,3,6-tetrahydropyridine co-treated with Probenecid] results in decreased locomotory behavior (PMID 25406165)
- [Probenecid co-treated with 1-Methyl-4-phenyl-1,2,3,6-tetrahydropyridine] results in increased microglial cell activation, in Putamen (PMID 25064079)
- [Probenecid co-treated with 1-Methyl-4-phenyl-1,2,3,6-tetrahydropyridine] results in increased microglial cell activation, in Pars Compacta (PMID 25064079)
- Trehalose inhibits the reaction [[Probenecid co-treated with 1-Methyl-4-phenyl-1,2,3,6-tetrahydropyridine] results in increased microglial cell activation], in Putamen (PMID 25064079)
- Trehalose inhibits the reaction [[Probenecid co-treated with 1-Methyl-4-phenyl-1,2,3,6-tetrahydropyridine] results in increased microglial cell activation], in Pars Compacta (PMID 25064079)
- [1-Methyl-4-phenyl-1,2,3,6-tetrahydropyridine co-treated with Probenecid] results in increased positive regulation of cell size, in Corpus Striatum, Microglia, Cell Body (PMID 28807673)
- 4-(3-3,4-p-menthadien-(1,8)-yl)olivetol inhibits the reaction [[1-Methyl-4-phenyl-1,2,3,6-tetrahydropyridine co-treated with Probenecid] results in increased positive regulation of cell size], in Corpus Striatum, Microglia, Cell Body (PMID 28807673)
- Cannabidiol inhibits the reaction [[1-Methyl-4-phenyl-1,2,3,6-tetrahydropyridine co-treated with Probenecid] results in increased positive regulation of cell size], in Corpus Striatum, Microglia, Cell Body (PMID 28807673)
- 1,1-bis(3'-indolyl)-1-(4-chlorophenyl)methane inhibits the reaction [[1-Methyl-4-phenyl-1,2,3,6-tetrahydropyridine co-treated with Probenecid] results in increased positive regulation of I-kappaB kinase/NF-kappaB signaling], in Substantia Nigra, Dopaminergic Neurons (PMID 25406165)
- 1,1-bis(3'-indolyl)-1-(4-hydroxyphenyl)methane inhibits the reaction [[1-Methyl-4-phenyl-1,2,3,6-tetrahydropyridine co-treated with Probenecid] results in increased positive regulation of I-kappaB kinase/NF-kappaB signaling], in Substantia Nigra, Dopaminergic Neurons (PMID 25406165)
- 1,1-bis(3'-indolyl)-1-(p-anisyl)methane inhibits the reaction [[1-Methyl-4-phenyl-1,2,3,6-tetrahydropyridine co-treated with Probenecid] results in increased positive regulation of I-kappaB kinase/NF-kappaB signaling], in Substantia Nigra, Dopaminergic Neurons (PMID 25406165)
- [1-Methyl-4-phenyl-1,2,3,6-tetrahydropyridine co-treated with Probenecid] results in increased positive regulation of I-kappaB kinase/NF-kappaB signaling, in Substantia Nigra, Dopaminergic Neurons (PMID 25406165)
- 1,1-bis(3'-indolyl)-1-(4-chlorophenyl)methane inhibits the reaction [[1-Methyl-4-phenyl-1,2,3,6-tetrahydropyridine co-treated with Probenecid] results in increased positive regulation of neuron apoptotic process], in Substantia Nigra, Dopaminergic Neurons (PMID 25406165)
- 1,1-bis(3'-indolyl)-1-(4-hydroxyphenyl)methane inhibits the reaction [[1-Methyl-4-phenyl-1,2,3,6-tetrahydropyridine co-treated with Probenecid] results in increased positive regulation of neuron apoptotic process], in Substantia Nigra, Dopaminergic Neurons (PMID 25406165)
- 1,1-bis(3'-indolyl)-1-(p-anisyl)methane inhibits the reaction [[1-Methyl-4-phenyl-1,2,3,6-tetrahydropyridine co-treated with Probenecid] results in increased positive regulation of neuron apoptotic process], in Substantia Nigra, Dopaminergic Neurons (PMID 25406165)
- [1-Methyl-4-phenyl-1,2,3,6-tetrahydropyridine co-treated with Probenecid] results in increased positive regulation of neuron apoptotic process, in Substantia Nigra, Dopaminergic Neurons (PMID 25406165)
- [1-Methyl-4-phenyl-1,2,3,6-tetrahydropyridine co-treated with Probenecid] results in increased positive regulation of neuron death, in Substantia Nigra, Dopaminergic Neurons (PMID 28807673)
- 4-(3-3,4-p-menthadien-(1,8)-yl)olivetol inhibits the reaction [[1-Methyl-4-phenyl-1,2,3,6-tetrahydropyridine co-treated with Probenecid] results in increased positive regulation of neuron death], in Substantia Nigra, Dopaminergic Neurons (PMID 28807673)
- Probenecid inhibits the reaction [TAC1 protein modified form results in increased positive regulation of neuron death], in Myenteric Plexus, Neurons (PMID 30116771)
- geraniol inhibits the reaction [[Probenecid co-treated with 1-Methyl-4-phenyl-1,2,3,6-tetrahydropyridine] results in increased superoxide dismutase activity], in Brain (PMID 24768735)
- [Probenecid co-treated with 1-Methyl-4-phenyl-1,2,3,6-tetrahydropyridine] results in increased superoxide dismutase activity, in Brain (PMID 24768735)
- Probenecid results in decreased toxin catabolic process, in Tissues (PMID 28807673)
- [Probenecid results in decreased toxin catabolic process] which results in decreased metabolism of and results in increased susceptibility to 1-Methyl-4-phenyl-1,2,3,6-tetrahydropyridine, in Tissues (PMID 28807673)
- Probenecid inhibits the reaction [potassium oxonate results in decreased urate catabolic process], in Serum (PMID 22865646)
- Probenecid inhibits the reaction [potassium oxonate results in decreased urate metabolic process], in Serum (PMID 22865646)
